Target: CCSER1
Organism: Homo sapiens
Identifier: Q9C0I3
Protein name: Serine-rich coiled-coil domain-containing protein 1

Regulation collected from pathway and interaction resources:
- FOXP3 (Forkhead box protein P3) regulates transcription of CCSER1 [HTRIdb; PMID 20554955]
- Binding partners, no direction known: NDEL1 [HINT, IntAct, SPIKE; PMID 33961781, 17043677, 31413325]

Intercellular roles and location: intracellular